Paper: PMC3183131
Pathway figure: Biosynthetic pathway of 1 and related shunt products
